Pathway: fatty acid biosynthesis
Organism: Clostridium perfringens (strain SM101 / Type A)

Class: Lipid metabolism

Member: Acyl carrier protein, gene acpP (CPR_1691), UniProt Q0SSA1
  Location: Cytoplasm
  Function: Carrier of the growing fatty acid chain in fatty acid biosynthesis.
  Evidence for the pathway: by sequence model
Member: Beta-ketoacyl-[acyl-carrier-protein] synthase III, gene fabH (CPR_1136), UniProt Q0STU9, EC 2.3.1.180
  malonyl-[ACP] + acetyl-CoA + H(+) = 3-oxobutanoyl-[ACP] + CO2 + CoA [RHEA:12080]
  Location: Cytoplasm
  Evidence for the pathway: by sequence model
Member: Trans-2-enoyl-CoA reductase [NADH], gene fabV (CPR_2045), UniProt Q0SRA3, EC 1.3.1.44
  a 2,3-saturated acyl-CoA + NAD(+) = a (2E)-enoyl-CoA + NADH + H(+) [RHEA:18177]
  Function: Involved in the fatty acid synthesis (FAS II). Catalyzes the reduction of a carbon-carbon double bond in an enoyl moiety that is covalently linked to a coenzyme A (CoA).
  Evidence for the pathway: by sequence model
